# rno-miR-125a-5p

Organism: Rattus norvegicus
Source: miRTarBase
Content: experimentally tested microRNA to target interactions; genes are those of the organism named

Repressed targets with strong evidence (2):
- Hmgcr (3-hydroxy-3-methylglutaryl-CoA reductase): Luciferase reporter assay, RNA-seq, qRT-PCR, Western blotting (site AAAGCUCUUAGCUUCCUCAGGGG); PMID 32319638
- Scarb1 (scavenger receptor class B, member 1): Luciferase reporter assay (site TAGTGTCGGAAACACTCAGGGACCA, GGCAGGCCCCCTCAGGGTCCTTA); PMID 23045399
